# Glycoprotein hormone alpha-2 (gene GPHA2, UniProt Q96T91, HMDBP08129, locus 11q13.1); also called Putative secreted protein Zsig51, Thyrostimulin subunit alpha

Organism: Homo sapiens
Location: Secreted
General function: Involved in hormone activity
Specific function: Stimulates the thyroid. Binds and activates THSR, leads to increased cAMP production

## Associated metabolites
Cyclic AMP

## Gene Ontology
Component: extracellular region
Function: hormone activity; binding; protein binding; receptor binding

## References
PMID 15489334, PMID 12045258, PMID 12089349